Reaction: [Hydroxymethylglutaryl-CoA reductase (NADPH)] (MNXM163233) + 2 H(+) (MNXM1) + phosphate (MNXM9) = [Hydroxymethylglutaryl-CoA reductase (NADPH)] phosphate (MNXM92063) + H2O (WATER)
Mass and charge balanced.

The same reaction in each source database:
- KEGG: [Hydroxymethylglutaryl-CoA reductase (NADPH)] phosphate + H2O <=> [Hydroxymethylglutaryl-CoA reductase (NADPH)] + Orthophosphate
- ModelSEED: H2O + [Hydroxymethylglutaryl-CoA reductase (NADPH)] phosphate = Phosphate + [Hydroxymethylglutaryl-CoA reductase (NADPH)]

Names: [hydroxymethylglutaryl-CoA reductase (NADPH)]-phosphate phosphohydrolase; [Hydroxymethylglutaryl-CoA reductase (NADPH)]-phosphate phosphohydrolase; R04542; [Hydroxymethylglutaryl-CoA reductase (NADPH)]-phosphate; phosphohydrolase; [hydroxymethylglutaryl-CoA reductase (NADPH)]-phosphatase
EC numbers: 3.1.3.47 ([hydroxymethylglutaryl-CoA reductase (NADPH)]-phosphatase)
Source identifiers: KEGG R04542, ModelSEED rxn06720
MetaNetX MNXR108957
